Organism: Oceanicaulis alexandrii HTCC2633
Source: RegPrecise 3
Regulator type: Transcription factor
Regulation mode: repressor
Size: 2 genes in 2 operons
Method: comparative genomics reconstruction; positions are relative to the first gene's start codon

Regulated operons:
- nrdA. Site: GCACTATATGTTGCGG at -121 (score 5.1). Genes: nrdA (OA2633_06729): Ribonucleotide reductase of class Ia (aerobic), alpha subunit (EC 1.17.4.1).
- nrdB. Site: GCACAATATCTTGTGT at -102 (score 5.4). Genes: nrdB (OA2633_06714): Ribonucleotide reductase of class Ia (aerobic), beta subunit (EC 1.17.4.1).

Regulon: NrdR regulon
Biological process: Deoxyribonucleotide biosynthesis
Effector: Deoxyribonucleotides
Regulator family: NrdR
Regulator locus tag: OA2633_01956
Regulog: NrdR - Rhodobacterales
